Relations of Homo sapiens PGAP1 in Comparative Toxicogenomics Database, through Pathway Commons
Pathway Commons computed the links between genes from records about chemicals. Many just mean that two genes share a chemical or a treatment in the cited papers.

PGAP1 has its expression controlled by NOG [PMID 27188386].
PGAP1 is affected by (-)-demecolcine [PMID 23649840]; 17beta-estradiol [PMID 20660070]; 2,3,7,8-tetrachlorodibenzodioxine [PMID 20106945, 21632981]; 4,4'-sulfonyldiphenol [PMID 31601247]; Aflatoxin B2 alpha [PMID 30157460]; CGP 52608 [PMID 28238834]; Selenium [PMID 19244175]; aflatoxin B1 [PMID 20106945, 21641981, 22100608, 30157460]; all-trans-retinoic acid [PMID 33167477]; benzo[a]pyrene [PMID 19770486, 22316170, 27901495, 30157460, 32234424]; bisphenol A [PMID 25181051, 29097150, 29275510]; cadmium dichloride [PMID 26472689]; cisplatin [PMID 27392435]; dorsomorphin [PMID 27188386]; doxorubicin [PMID 29803840]; entinostat [PMID 26272509, 27188386]; ethyl methanesulfonate [PMID 23649840]; formaldehyde [PMID 20655997, 23649840]; isoflavones [PMID 17374662]; methyl methanesulfonate [PMID 23649840]; methylmercury chloride [PMID 26272509, 28001369]; paracetamol [PMID 22230336, 26690555, 33387578]; phenylmercury acetate [PMID 26272509, 27188386]; progesterone [PMID 20660070]; quercetin [PMID 21632981].
PGAP1 is affected by sodium arsenite [PMID 28589171]; sunitinib [PMID 31533062]; thimerosal [PMID 27188386]; trichostatin A [PMID 24935251, 26272509, 27188386]; urethane [PMID 28818685]; valproic acid [PMID 23179753, 24383497, 24896083, 24935251, 26272509, 27188386 and 2 more].
PGAP1 is in a complex with RORA.